RHEA:47456: (3S)-hydroxy-(5Z-tetradecenoyl)-CoA + NAD(+) = 3-oxo-(5Z-tetradecenoyl)-CoA + NADH + H(+)

Left side:
- (3S)-hydroxy-(5Z-tetradecenoyl)-CoA [(3S,5Z)-3-hydroxytetradec-5-enoyl-CoA(4−)]: CHEBI:87705; formula C35H56N7O18P3S, charge -4; SMILES CCCCCCCC/C=C\C[C@H](O)CC(=O)SCCNC(=O)CCNC(=O)[C@H](O)C(C)(C)COP(=O)([O-])OP(=O)([O-])OC[C@H]1O[C@@H](n2cnc3c(N)ncnc32)[C@H](O)[C@@H]1OP(=O)([O-])[O-]
- NAD(+) [NAD(1−)]: CHEBI:57540; formula C21H26N7O14P2, charge -1; SMILES NC(=O)c1ccc[n+]([C@@H]2O[C@H](COP(=O)([O-])OP(=O)([O-])OC[C@H]3O[C@@H](n4cnc5c(N)ncnc54)[C@H](O)[C@@H]3O)[C@@H](O)[C@H]2O)c1
Right side:
- 3-oxo-(5Z-tetradecenoyl)-CoA [(5Z)-3-oxotetradecenoyl-CoA(4−)]: CHEBI:87707; formula C35H54N7O18P3S, charge -4; SMILES CCCCCCCC/C=C\CC(=O)CC(=O)SCCNC(=O)CCNC(=O)[C@H](O)C(C)(C)COP(=O)([O-])OP(=O)([O-])OC[C@H]1O[C@@H](n2cnc3c(N)ncnc32)[C@H](O)[C@@H]1OP(=O)([O-])[O-]
- NADH [NADH(2−)]: CHEBI:57945; formula C21H27N7O14P2, charge -2; SMILES NC(=O)C1=CN([C@@H]2O[C@H](COP(=O)([O-])OP(=O)([O-])OC[C@H]3O[C@@H](n4cnc5c(N)ncnc54)[C@H](O)[C@@H]3O)[C@@H](O)[C@H]2O)C=CC1
- H(+) [hydron]: CHEBI:15378; formula H, charge 1; SMILES [H+]
Reaction SMILES (left to right): CCCCCCCC/C=C\C[C@H](O)CC(=O)SCCNC(=O)CCNC(=O)[C@H](O)C(C)(C)COP(=O)([O-])OP(=O)([O-])OC[C@H]1O[C@@H](N2C=NC3=C2N=CN=C3N)[C@H](O)[C@@H]1OP(=O)([O-])[O-].NC(=O)C1=CC=C[N+]([C@@H]2O[C@H](COP(=O)([O-])OP(=O)([O-])OC[C@H]3O[C@@H](N4C=NC5=C4N=CN=C5N)[C@H](O)[C@@H]3O)[C@@H](O)[C@H]2O)=C1>>CCCCCCCC/C=C\CC(=O)CC(=O)SCCNC(=O)CCNC(=O)[C@H](O)C(C)(C)COP(=O)([O-])OP(=O)([O-])OC[C@H]1O[C@@H](N2C=NC3=C2N=CN=C3N)[C@H](O)[C@@H]1OP(=O)([O-])[O-].NC(=O)C1=CN([C@@H]2O[C@H](COP(=O)([O-])OP(=O)([O-])OC[C@H]3O[C@@H](N4C=NC5=C4N=CN=C5N)[C@H](O)[C@@H]3O)[C@@H](O)[C@H]2O)C=CC1.[H+]
Status: approved, chemically balanced.
Gene Ontology function: GO:0016509 long-chain (3S)-3-hydroxyacyl-CoA dehydrogenase (NAD+) activity
Specific form of: a long-chain (3S)-3-hydroxy fatty acyl-CoA + NAD(+) = a long-chain 3-oxo-fatty acyl-CoA + NADH + H(+) (RHEA:52656)

Enzymes curated in Swiss-Prot (4 proteins, 4 organisms):
- Homo sapiens (Human): HADHA, Trifunctional enzyme subunit alpha, mitochondrial (P40939; physiological direction left-to-right; curator inference; PMID:1550553, PMID:38372965, PMID:8163672, PMID:8651282)
- Mus musculus (Mouse): Hadha, Trifunctional enzyme subunit alpha, mitochondrial (Q8BMS1; physiological direction left-to-right; by similarity)
- Rattus norvegicus (Rat): Hadha, Trifunctional enzyme subunit alpha, mitochondrial (Q64428; physiological direction left-to-right; by similarity)
- Sus scrofa (Pig): HADHA, Trifunctional enzyme subunit alpha, mitochondrial (Q29554; physiological direction left-to-right; by similarity)
